Reaction catalysed:
- D-glucose + NADP(+) = D-glucono-1,5-lactone + NADPH + H(+)
- D-glucose + NAD(+) = D-glucono-1,5-lactone + NADH + H(+)
Rhea reactions: D-glucose + NAD(+) = D-glucono-1,5-lactone + NADH + H(+) (RHEA:14293); D-glucose + NADP(+) = D-glucono-1,5-lactone + NADPH + H(+) (RHEA:14405)
Cofactors recorded on its proteins: Zn(2+) (19)
Pathways recorded on its proteins:
- Carbohydrate degradation; pentose phosphate pathway; D-ribulose 5-phosphate from D-glucose 6-phosphate (oxidative stage) (7)

Swiss-Prot proteins (32 in 20 organisms):
- Bacillus subtilis (strain 168): ycdF (P80869), gdh (P12310)
- Caldivirga maquilingensis (strain ATCC 700844 / DSM 13496 / JCM 10307 / IC-167): gdh1 (A8M8R2), gdh2 (A8MAG0)
- Escherichia coli (strain K12): ygfF (P52037)
- Haloarcula marismortui (strain ATCC 43049 / DSM 3752 / JCM 8966 / VKM B-1809) (Halobacterium marismortui): gdh (Q5V3L1)
- Halobacterium salinarum (strain ATCC 700922 / JCM 11081 / NRC-1) (Halobacterium halobium): gdh (Q9HS17)
- Haloferax mediterranei (strain ATCC 33500 / DSM 1411 / JCM 8866 / NBRC 14739 / NCIMB 2177 / R-4) (Halobacterium mediterranei): gdh (Q977U7)
- Haloterrigena turkmenica (strain ATCC 51198 / DSM 5511 / JCM 9101 / NCIMB 13204 / VKM B-1734 / 4k) (Halococcus turkmenicus): gdh1 (D2RW30), gdh2 (D2S1F7)
- Homo sapiens (Human): H6PD (O95479)
- Metallosphaera sedula (strain ATCC 51363 / DSM 5348 / JCM 9185 / NBRC 15509 / TH2): gdh (A4YGA7)
- Methanocella arvoryzae (strain DSM 22066 / NBRC 105507 / MRE50): gdh (Q0W5A6)
- Methanocella paludicola (strain DSM 17711 / JCM 13418 / NBRC 101707 / SANAE): gdh (D1YUK8)
- Mus musculus (Mouse): H6pd (Q8CFX1)
- Oryctolagus cuniculus (Rabbit): H6PD (P56201)
- Picrophilus torridus (strain ATCC 700027 / DSM 9790 / JCM 10055 / NBRC 100828 / KAW 2/3): gdh1 (Q6L1C8)
- Priestia megaterium (Bacillus megaterium): gdhI (P39482), gdhII (P39483), gdhIII (P39484), gdhIV (P39485), gdhA (P10528), gdhB (P07999), P40288
- Saccharolobus solfataricus (Sulfolobus solfataricus): gdh (O93715)
- Saccharolobus solfataricus (strain ATCC 35092 / DSM 1617 / JCM 11322 / P2) (Sulfolobus solfataricus): gdh1 (Q7LYI9), gdh2 (Q97UH6), gdh3 (Q97U21)
- Thermoplasma acidophilum (strain ATCC 25905 / DSM 1728 / JCM 9062 / NBRC 15155 / AMRC-C165): gdh (P13203)
- Thermoproteus tenax (strain ATCC 35583 / DSM 2078 / JCM 9277 / NBRC 100435 / Kra 1): gdh (Q703W7)
- Vulcanisaeta moutnovskia (strain 768-28): gdh1 (F0QUB3), gdh2 (F0QYK7)

This is EC 1.1.1.47, glucose 1-dehydrogenase [NAD(P)(+)].
Class: Oxidoreductases (EC 1.-.-.-) > Acting on the CH-OH group of donors (EC 1.1.-.-) > With NAD(+) or NADP(+) as acceptor (EC 1.1.1.-)
Comments:
- This enzyme has similar activity with either NAD(+) or NADP(+). cf. EC 1.1.1.118 and EC 1.1.1.119.
